ModelSEED biochemistry: compounds

Chap-ATP-Co-chaperone-SP-2Fe2S-Complex (cpd37070): synonyms a [chaperone-ATP]-[co-chaperone]-[scaffold protein-(2Fe-2S)] complex; MetaCyc Chap-ATP-Co-chaperone-SP-2Fe2S-Complex; reaction: Apo-FeS-cluster-proteins + Chap-ATP-Co-chaperone-SP-2Fe2S-Complex <=> Phosphate + 2Fe-2S-proteins + FeS-Cluster-Co-Chaperones + Chap-ADP-apo-SP-Complex (rxn44060)
C29-Mycolipanoyl-MSL3 (cpd37071): formula C43H82N3O9PR2S, charge 0; SMILES *[NH2+][C@@H](COP(=O)([O-])OCC(C)(C)[C@@H](O)C(=O)NCCC(=O)NCCSC(=O)[C@@H](C)C[C@@H](C)C[C@@H](C)CCCCCCCCCCCCCCCCCCCC)C(*)=O; synonyms C29-mycolipanoyl-[mycolipanoic acid synthase]; MetaCyc C29-Mycolipanoyl-MSL3
A-5-prime-PP-5-prime-RNA-DNA (cpd37072): formula C20H26N5O21P4R3, charge -4; SMILES *OP(=O)([O-])O[C@H]1C[C@H](*)O[C@@H]1COP(=O)([O-])O[C@H]1[C@@H](O)[C@H](*)O[C@@H]1COP(=O)([O-])OP(=O)([O-])OC[C@H]1O[C@@H](n2cnc3c(N)ncnc32)[C@H](O)[C@@H]1O; synonyms A5'pp5'RNA-DNA; an RNA-DNA hybrid with 5'App; an adenosine-5'-diphospho-5'-(ribonucleotide)-[DNA]; MetaCyc A-5-prime-PP-5-prime-RNA-DNA; reaction: H2O + A-5-prime-PP-5-prime-RNA-DNA <=> AMP + 2 H+ + 5-Prime-Phosphate-Terminated-RNA-DNAs (rxn42923)
Xyl-Rbo5P-Rbo5P-GalNAc-GlucNAc-Man6P-R (cpd37073): formula C40H68N3O38P3R3, charge -3; SMILES *[NH2+][C@H](C(*)=O)[C@H](*)O[C@H]1O[C@H](COP(=O)([O-])[O-])[C@@H](O[C@@H]2O[C@H](CO)[C@@H](O)[C@H](O[C@@H]3O[C@H](CO)[C@H](O)[C@H](OP(=O)([O-])OC[C@@H](O)[C@@H](O)[C@@H](O)COP(=O)([O-])OC[C@@H](O[C@@H]4OC[C@@H](O)[C@H](O)[C@H]4O)[C@@H](O)[C@@H](O)CO)[C@H]3NC(C)=O)[C@H]2NC(C)=O)[C@H](O)[C@@H]1O; synonyms a 3-O-[beta-D-xylosyl-(1->4)-(ribitol-5-phosphate)2-3-N-acetyl-beta-D-galactosaminyl-(1->3)-N-acetyl-beta-D-glucosaminyl-(1->4)-6-phospho-alpha-D-mannosyl)]-Ser/Thr-[protein]; a 3-O-[beta-Xyl-(1->4)-(Rbo5P)2-3-betaGalNAc-(1->3)-betaGlucNAc-(1->4)-(P6)-O-alphaMan]-Ser/Thr-[protein]; MetaCyc Xyl-Rbo5P-Rbo5P-GalNAc-GlucNAc-Man6P-R; reaction: UDPglucuronate + Xyl-Rbo5P-Rbo5P-GalNAc-GlucNAc-Man6P-R <=> UDP + H+ + GlcA-Xyl-Rbo5Px2-GalNAc-GlucNAc-Man6P-R (rxn44156)
pyruvate-dehydrogenase-E2-lipoyl-carrier (cpd37075): formula C7H16N2OR2, charge 2; SMILES *CC(=O)C(CCCC[NH3+])[NH2+]*; synonyms [pyruvate dehydrogenase E2 lipoyl-carrier protein]-L-lysine; MetaCyc pyruvate-dehydrogenase-E2-lipoyl-carrier; reaction: Octanoyl-CoA + pyruvate-dehydrogenase-E2-lipoyl-carrier <=> CoA + H+ + a-pyruvate-dehydrogenase-E2-protein-Nsup (rxn48124)
C27-Mycolipanoyl-MSL3 (cpd37076): formula C41H78N3O9PR2S, charge 0; SMILES *[NH2+][C@@H](COP(=O)([O-])OCC(C)(C)[C@@H](O)C(=O)NCCC(=O)NCCSC(=O)[C@@H](C)C[C@@H](C)C[C@@H](C)CCCCCCCCCCCCCCCCCC)C(*)=O; synonyms C27-mycolipanoyl-[mycolipanoic acid synthase]; MetaCyc C27-Mycolipanoyl-MSL3; reaction: H2O + C27-Mycolipanoyl-MSL3 <=> H+ + ACP + 2,4,6-trimethyl-tetracosanoate (rxn46012)
THI5 (cpd37077): MetaCyc THI5; reaction: Pyridoxal phosphate + Protein-Histidines <=> 4-Amino-5-phosphomethyl-2-methylpyrimidine + THI5 (rxn44064)
Gro-P-n-Gro-P-Glc2-DAG (cpd37082): formula C26H43O30P3R3, charge -3; SMILES *OC[C@@H](O)COP(=O)([O-])OC[C@@H](O)COP(=O)([O-])OC[C@@H](O)COP(=O)([O-])OC[C@H]1O[C@@H](OC[C@H]2O[C@@H](OC[C@@H](COC(*)=O)OC(*)=O)[C@H](O)[C@@H](O)[C@@H]2O)[C@H](O)[C@@H](O)[C@@H]1O; synonyms 1,2-diacyl-3-O-[6-O-(sn-glycerol phospho)n-(sn-glycerol phospho)-(beta-D-glucopyranosyl-(1->6)-O-beta-D-glucopyranosyl)]-sn-glycerol; MetaCyc Gro-P-n-Gro-P-Glc2-DAG; reaction: C55-P-GlcNAc + Gro-P-n-Gro-P-Glc2-DAG <=> H+ + di-trans,poly-cis-Undecaprenyl phosphate (rxn41477)
tRNAPhe-wybutosine (cpd37085): formula C21H26N6O15P2R2, charge -2; SMILES *OP(=O)([O-])OC[C@H]1O[C@@H](n2cnc3c(=O)n4c(CC[C@H](NC(=O)OC)C(=O)OC)c(C)nc4n(C)c32)[C@H](O)[C@@H]1OP(=O)([O-])O*; synonyms wybutosine37 in tRNAPhe; MetaCyc tRNAPhe-wybutosine; reaction: CO2 + S-Adenosyl-L-methionine + yW-58 <=> S-Adenosyl-homocysteine + 2 H+ + tRNAPhe-wybutosine (rxn40525)
6-Sulfo-sLex-Antigen (cpd37086): formula C31H49N2O26RS, charge -2; SMILES *O[C@@H]1O[C@H](COS(=O)(=O)[O-])[C@@H](O[C@@H]2O[C@H](CO)[C@H](O)[C@H](O[C@@]3(C(=O)[O-])C[C@H](O)[C@@H](NC(C)=O)[C@H]([C@H](O)[C@H](O)CO)O3)[C@H]2O)[C@H](O[C@@H]2O[C@@H](C)[C@@H](O)[C@@H](O)[C@@H]2O)[C@H]1NC(C)=O; synonyms a 6-sulfo sialyl Lewis x antigen; a 6-sulfo-sialyl Lewis x epitope; alphaNeuNAc-(2->3)-betaGal-(1->4)-[alphaFuc-(1->3]-6-sulfo-betaGlcNAc-[protein]; MetaCyc 6-Sulfo-sLex-Antigen
CPD-16401 (cpd37089): formula C26H46NO24PR2, charge 0; SMILES *O[C@@H]1O[C@H](CO)[C@@H](O)[C@H](O)[C@H]1O[C@@H]1O[C@H](CO[C@@H]2O[C@H](COP(=O)([O-])OCC[NH3+])[C@@H](O)[C@H](O)[C@H]2O)[C@@H](O)[C@H](O)[C@H]1O[C@@H]1O[C@H](CO)[C@@H](O)[C@H](O)[C@H]1O*; synonyms an E. coli osmoregulated periplasmic glucan with phosphotidylethanolamine substituent; MetaCyc CPD-16401; reaction: L-1-PHOSPHATIDYL-ETHANOLAMINE + CPD-16398 <=> 1,2-Diacyl-sn-glycerol + CPD-16401 (rxn43428)
L-methionyl-L-leucyl-Protein (cpd37090): formula C11H22N2O2RS, charge 1; SMILES *C(=O)[C@H](CC(C)C)NC(=O)[C@@H]([NH3+])CCSC; synonyms N-terminal L-methionyl-L-leucyl residue; an N-terminal-L-methionyl-L-leucyl-[protein]; MetaCyc L-methionyl-L-leucyl-Protein; ChEBI 133377; reaction: Acetyl-CoA + L-methionyl-L-leucyl-Protein <=> CoA + H+ (rxn47849)
Beta-C-phycocyanin-PCB155 (cpd37091): formula C36H42N5O7R2S, charge -1; SMILES *[NH2+][C@@H](CSC(C)C1C(Cc2[nH]c(/C=c3\[nH]c(=CC4=NC(=O)C(CC)=C4C)c(C)c3CCC(=O)[O-])c(CCC(=O)[O-])c2C)=NC(=O)[C@@H]1C)C(*)=O; synonyms a [C-phycocyanin beta-subunit]-Cys155-PCB; a [C-phycocyanin beta-subunit]-Cys155-phycocyanobilin; MetaCyc Beta-C-phycocyanin-PCB155; reaction: Beta-C-phycocyanin-PCB155 <=> L-Cysteine-Desulfurases + (2R,3E)-phycocyanobilin (rxn44360)
CPD-17286 (cpd37094): formula C18H31O2R, charge 0; SMILES *C(=O)CCCCCCCC(O)/C=C/C=C/CCCCC; synonyms a [glycerolipid]-(10E,12E)-9-hydroxyoctadeca-10,12-dienoate; a [glycerolipid]-9-hydroxy-18:2delta10trans,12trans; a [glycerolipid]-dimorphecolate; a [glycerolipid]-dimorphecolic acid; MetaCyc CPD-17286; reaction: O2 + Donor-H2 + CPD-17285 <=> H2O + Acceptor + CPD-17286 (rxn47980)
Aspergilus-galactomannan-core (cpd37099): formula C48H80O41R2, charge 0; SMILES *OC[C@H]1O[C@@H](O[C@@H]2[C@H](O[C@@H]3[C@H](O[C@H]4[C@H](O)[C@H](O)[C@H](OC[C@H]5O[C@@H](O[C@@H]6[C@H](O[C@@H]7[C@H](O[C@H]8[C@H](O)[C@H](O)[C@H](O*)O[C@@H]8CO)O[C@H](CO)[C@@H](O)[C@@H]7O)O[C@H](CO)[C@@H](O)[C@@H]6O)[C@@H](O)[C@@H](O)[C@@H]5O)O[C@@H]4CO)O[C@H](CO)[C@@H](O)[C@@H]3O)O[C@H](CO)[C@@H](O)[C@@H]2O)[C@@H](O)[C@@H](O)[C@@H]1O; synonyms a galactofuranosemannan core (Aspergillus); MetaCyc Aspergilus-galactomannan-core; reaction: 5 H2O + Galactofuranosemannans <=> 5 D-galactofuransoe + Aspergilus-galactomannan-core (rxn43240)
N-Glycoprotein-M-voltae (cpd37103): formula C34H50N7O21R2, charge -1; SMILES *[NH2+]C(CC(=O)N[C@H]1O[C@H](CO)[C@@H](O)[C@H](O[C@@H]2O[C@H](C(=O)[O-])[C@@H](O[C@@H]3O[C@H](C(=O)N[C@H](C(=O)[O-])[C@@H](C)O)[C@@H](O)[C@H](O)[C@H]3NC(C)=O)[C@H](NC(C)=O)[C@H]2NC(C)=O)[C@H]1NC(C)=O)C(*)=O; synonyms a [M. voltae protein]-L-asparagine-[trisaccharide]; MetaCyc N-Glycoprotein-M-voltae; reaction: Protein-L-Asparagine + 6-(L-threonyl)-2-acetamido-2-deoxy-beta-uronatemannosyl-(1->4)-2,3-diacetamido-2,3-dideoxy-beta-D-uronateglucosyl-(1->3)-N-acetyl-alpha-D-glucosaminyl-(C55 omega-saturated dolichyl phosphate) <=> H+ + omega-saturated C55 dolichol phosphate + N-Glycoprotein-M-voltae (rxn47292)
Alpha-R-phycocyanin-V-PUB (cpd37106): formula C36H42N5O7R2S, charge -1; SMILES *[NH2+][C@@H](CSC(C)C1=C(C)C(=O)N[C@H]1CC1=NC(=Cc2[nH]c(C[C@H]3NC(=O)C(C=C)=C3C)c(C)c2CCC(=O)[O-])C(CCC(=O)[O-])=C1C)C(*)=O; synonyms [C-PCalpha]-phycourobilin; [C-phycocyanin alpha-subunit]-Cys84-phycourobilin; MetaCyc Alpha-R-phycocyanin-V-PUB; reaction: Alpha-R-phycocyanin-V-PUB <=> L-Cysteine-Desulfurases + (2R,3E)-phycoerythrobilin (rxn40865)
IM-2-type-lactones (cpd37110): formula C7H11O4R, charge 0; SMILES *C[C@@H](O)[C@@H]1C(=O)OC[C@H]1CO; synonyms a (3R,4R)-3-[(1R)-1-hydroxy-alkanoyl]-4-(hydroxymethyl)oxolan-2-one; an IM-2 type gamma-butyrolactone; MetaCyc IM-2-type-lactones; reaction: NADP + IM-2-type-lactones <=> NADPH + H+ + A-factor-type-lactones (rxn47437)
12-DAG-alpha-D-GAL-alpha-D-Glc (cpd37111): formula C17H26O15R2, charge 0; SMILES *C(=O)OC[C@H](CO[C@H]1O[C@H](CO)[C@@H](O)[C@H](O)[C@H]1O[C@H]1O[C@H](CO)[C@H](O)[C@H](O)[C@H]1O)OC(*)=O; synonyms 1,2-diacyl-3-O-(alpha-D-galactosyl)-(1->2)-(alpha-D-glucosyl)-sn-glycerol; DGlcDAG; a 1,2-diacyl-3-O-(alpha-D-galactopyranosyl-(1->2)-O-alpha-D-glucopyranosyl)-sn-glycerol; a 1,2-diacyl-3-O-[alpha-D-galactopyranosyl-(1->2)-alpha-D-glucopyranosyl]-sn-glycerol; MetaCyc 12-DAG-alpha-D-GAL-alpha-D-Glc; ChEBI 136769; reaction: 1,2-Diacyl-3-O-(alpha-D-glucopyranosyl)-sn-glycerol + UDP-D-galactopyranose <=> UDP + H+ + 12-DAG-alpha-D-GAL-alpha-D-Glc (rxn44800)
Cathepsin-X-Substrates (cpd37114): formula C4H5N2O3R3, charge 0; SMILES *[NH2+][C@@H](*)C(=O)N[C@@H](*)C(=O)[O-]; synonyms a cathepsin X substrate; MetaCyc Cathepsin-X-Substrates; reaction: H2O + Cathepsin-X-Substrates <=> L-Amino-Acids + Peptides-holder (rxn44231)
5mCpG-sites (cpd37116): formula C20H24N8O16P3R2, charge -3; SMILES *OP(=O)([O-])OC[C@H]1O[C@@H](n2cc(C)c(N)nc2=O)C[C@@H]1OP(=O)([O-])OC[C@H]1O[C@@H](n2cnc3c(=O)[nH]c(N)nc32)C[C@@H]1OP(=O)([O-])O*; synonyms a 5-methyl-CpG site; a 5mCpG site; MetaCyc 5mCpG-sites; reaction: S-Adenosyl-L-methionine + CpG-Sites <=> S-Adenosyl-homocysteine + H+ + 5mCpG-sites (rxn45943)
CPD-17298 (cpd37119): formula C26H41O10R, charge 0; SMILES *C(=O)OC[C@H](CO[C@@H]1O[C@H](CO)[C@H](O)[C@H](O)[C@H]1O)OC(=O)CCCCC/C=C\C/C=C\C/C=C\CC; synonyms (7Z,10Z,13Z)-3-O-beta-D-galactosyl-sn-glycerol; (7Z,10Z,13Z)-sn2-MGDG; (7Z,10Z,13Z)-sn2-monogalactosyldiacylglycerol; MetaCyc CPD-17298; reaction: O2 + 2 H+ + 2 Reduced-ferredoxins + CPD-17297 <=> 2 H2O + 2 Oxidized-ferredoxins + CPD-17298 (rxn45963)
Protein-L-Ser-L-Asp (cpd37121): formula C7H10N2O5R2, charge 0; SMILES *[NH2+][C@@H](CO)C(=O)N[C@@H](CC(=O)[O-])C(*)=O; synonyms a protein containing an L-serine-L-aspartate motif; MetaCyc Protein-L-Ser-L-Asp; reaction: H2O + Protein-L-Ser-L-Asp <=> Proteins-With-N-Terminal-Asp + Proteins-With-C-Terminal-Ser (rxn48477)
E-2-keto-alk-3-ene (cpd37123): formula C4H5OR, charge 0; SMILES */C=C/C(C)=O; synonyms an (E)-2-oxo-alk-3-ene; MetaCyc E-2-keto-alk-3-ene; reaction: Pyruvate + H+ + E-2-keto-alk-3-ene <=> CO2 + 4-Acetyl-2-keto-compounds (rxn44410)
O9-acetyl-polysialic-acid (cpd37124): formula C46H66N4O34R2, charge -4; SMILES *O[C@H](COC(C)=O)[C@@H](O)[C@@H]1O[C@@](O[C@H](CO)[C@@H](O)[C@@H]2O[C@@](O[C@H](CO)[C@@H](O)[C@@H]3O[C@@](O[C@H](CO)[C@@H](O)[C@@H]4O[C@@](O*)(C(=O)[O-])C[C@H](O)[C@H]4NC(C)=O)(C(=O)[O-])C[C@H](O)[C@H]3NC(C)=O)(C(=O)[O-])C[C@H](O)[C@H]2NC(C)=O)(C(=O)[O-])C[C@H](O)[C@H]1NC(C)=O; synonyms an alpha 2,8-linked polysialic acid acetylated at O-9; MetaCyc O9-acetyl-polysialic-acid; reaction: Acetyl-CoA + CPD-10464 <=> CoA + O9-acetyl-polysialic-acid (rxn42495)
Lysosomal-PX-Carboxypeptidase-Substrates (cpd37127): formula C9H12N3O4R3, charge 0; SMILES *[NH2+][C@H](*)C(=O)N1CCCC1C(=O)N[C@@H](*)C(=O)[O-]; synonyms a lysosomal Pro-Xaa carboxypeptidase substrate; MetaCyc Lysosomal-PX-Carboxypeptidase-Substrates; reaction: H2O + Lysosomal-PX-Carboxypeptidase-Substrates <=> Amino-Acids-20 + Protein-With-C-Terminal-Pro (rxn45988)
CPD-18231 (cpd37128): formula C63H107NO9P, charge -1; SMILES CC(=O)N[C@H]1[C@@H](OP(=O)([O-])OCCC(C)CC/C=C(/C)CC/C=C(/C)CC/C=C(/C)CC/C=C(/C)CC/C=C(/C)CC/C=C(/C)CC/C=C(/C)CC/C=C(\C)CC/C=C(\C)CCCC(C)C)O[C@H](CO)[C@@H](O)[C@@H]1O; InChIKey RZQSDUWHLKNYCN-IALUWDDISA-M; MetaCyc CPD-18231; reaction: UDP-2,3-diacetamido-2,3-dideoxy-alpha-D-glucuronate + CPD-18231 <=> UDP + H+ + CPD-18232 (rxn45993)
OHyW-tRNAPhe (cpd37129): formula C21H26N6O16P2R2, charge -2; SMILES *OP(=O)([O-])OC[C@H]1O[C@@H](n2cnc3c(=O)n4c(CC(O)[C@H](NC(=O)OC)C(=O)OC)c(C)nc4n(C)c32)[C@H](O)[C@@H]1OP(=O)([O-])O*; synonyms 2-hydroxy-wybutosine37 in tRNAPhe; OHyW in tRNAPhe; MetaCyc OHyW-tRNAPhe; reaction: CO2 + S-Adenosyl-L-methionine + OHyW-58-tRNAPhe <=> S-Adenosyl-homocysteine + 2 H+ + OHyW-tRNAPhe (rxn40742)